MNXR185428: protein arginine kinase

Reaction: 2 H(+) + ADP + N(omega)-phospho-L-arginine residue = ATP + Protein-L-Arginines
Mass and charge balanced.
EC numbers: 2.7.14.1 (protein arginine kinase)

The same reaction in each source database:
- ModelSEED rxn43913: ATP + Protein-L-Arginines = ADP + H+ + Protein-Arginine-Phosphates
